MIBiG BGC0003136: myxopeptin B, myxopeptin C, myxopeptin D, myxopeptin E

Organism: Myxococcus unclassified  MCy9171 (NCBI taxon 1929279)
Biosynthetic class: ribosomal, RiPP (RiPP type other; Lanthipeptide-derived linear dehydroamino acid-containing peptides (LDPs) which contain dehydrated amino acids as the class-defining post-translational modifications.; peptidases mcyT; precursor peptide mycA1, core MGRFFKPIMEVAMAAQTSKKLSLKKETLRVLEGSDKSMLEGAVGGTGATTTIGTTSLLTVTIAETLSAET; precursor peptide mcyA5, core MVRPPGEGNLIMNTSSSKKPVLKKETLRTLVVAELPQLDGAVGGNTPALGGGVIGIATLTVQPTVSPRTRTL; precursor peptide mcyA2, core MCSQLAIGIIKMNVQPPKKLFLKKDTLRQIDSAQLDGAVGGTTPVTIIPFTIGYTIGRTLIEAGDK; precursor peptide mcyA3, core MNVQSSKKLSLKKETLRQIDSSQLAELDGAVGGSTPLCVGVIIGLTITIMAND)
Locus: OR544323, positions 1-8329. Evidence linking the locus to the compound: Heterologous expression [doi:10.1021/acschembio.3c00265]; Enzymatic assays [doi:10.1021/acschembio.3c00265]
Annotation: completeness complete, quality medium, entry retired (validation failed).

Compounds
- myxopeptin B: class Linear; moieties lanthipeptide-derived linear dehydroamino acid-containing peptides; structure evidence: MS/MS [doi:10.1021/acschembio.3c00265]
- myxopeptin C: class Linear; moieties lanthipeptide-derived linear dehydroamino acid-containing peptides; structure evidence: MS/MS [doi:10.1021/acschembio.3c00265]
- myxopeptin D: class Linear; moieties lanthipeptide-derived linear dehydroamino acid-containing peptides; structure evidence: MS/MS [doi:10.1021/acschembio.3c00265]
- myxopeptin E: class Linear; moieties lanthipeptide-derived linear dehydroamino acid-containing peptides; structure evidence: MS/MS [doi:10.1021/acschembio.3c00265]

Annotated genes
- mcyT (WNE31496.1): peptidase C39 containing ABC transporter
- Orf1 (WNE31497.1): RND efflux membrane fusion protein
- mcyA1 (WNE31498.1): putative precursor peptide
- mcyB (WNE31499.1): class 1 lanthipeptide dehydratase
- mcyA5 (WNE31500.1): putative precursor peptide
- mcyA2 (WNE31501.1): putative precursor peptide
- mcyA3 (WNE31502.1): putative precursor peptide
- mcyA4 (WNE31503.1): putative precursor peptide
- mycA1: precursor
- mcyA5: precursor
- mcyA2: precursor
- mcyA3: precursor

Enzyme order: mcyA2-A5/mcyB/mcyT => myxopeptin B, myxopeptin C, myxopeptin D, myxopeptin E [doi:10.1021/acschembio.3c00265]

References: doi:10.1021/acschembio.3c00265